4-(5-benzo(1,3)dioxol-5-yl-4-pyridin-2-yl-1H-imidazol-2-yl)benzamide (part 44 of 119)
Homo sapiens, Comparative Toxicogenomics Database, MeSH C459179

- [4-(5-benzo(1,3)dioxol-5-yl-4-pyridin-2-yl-1H-imidazol-2-yl)benzamide results in decreased activity of [SMAD2 protein co-treated with SMAD3 protein]] inhibits the reaction [FSHB protein results in increased expression of TNFAIP6 mRNA] (PMID 21520325)
- [4-(5-benzo(1,3)dioxol-5-yl-4-pyridin-2-yl-1H-imidazol-2-yl)benzamide results in decreased activity of [SMAD2 protein co-treated with SMAD3 protein]] promotes the reaction [FSHB protein results in increased chemical synthesis of Progesterone] (PMID 21520325)
- [[4-(5-benzo(1,3)dioxol-5-yl-4-pyridin-2-yl-1H-imidazol-2-yl)benzamide results in decreased activity of [SMAD2 protein co-treated with SMAD3 protein]] which co-treated with FSHB protein] results in increased expression of PTX3 mRNA (PMID 21520325)
- [4-(5-benzo(1,3)dioxol-5-yl-4-pyridin-2-yl-1H-imidazol-2-yl)benzamide results in decreased activity of [SMAD2 protein co-treated with SMAD3 protein]] which results in decreased susceptibility to FSHB protein (PMID 21520325)
- [NOG protein co-treated with entinostat co-treated with dorsomorphin co-treated with 4-(5-benzo(1,3)dioxol-5-yl-4-pyridin-2-yl-1H-imidazol-2-yl)benzamide] results in increased expression of FST mRNA (PMID 27188386)
- [NOG protein co-treated with methylmercuric chloride co-treated with dorsomorphin co-treated with 4-(5-benzo(1,3)dioxol-5-yl-4-pyridin-2-yl-1H-imidazol-2-yl)benzamide] results in increased expression of FST mRNA (PMID 27188386)
- [NOG protein co-treated with trichostatin A co-treated with dorsomorphin co-treated with 4-(5-benzo(1,3)dioxol-5-yl-4-pyridin-2-yl-1H-imidazol-2-yl)benzamide] results in decreased expression of FST mRNA (PMID 27188386)
- [NOG protein co-treated with Valproic Acid co-treated with dorsomorphin co-treated with 4-(5-benzo(1,3)dioxol-5-yl-4-pyridin-2-yl-1H-imidazol-2-yl)benzamide] results in decreased expression of FST mRNA (PMID 27188386)
- [NOG protein co-treated with entinostat co-treated with dorsomorphin co-treated with 4-(5-benzo(1,3)dioxol-5-yl-4-pyridin-2-yl-1H-imidazol-2-yl)benzamide] results in decreased expression of FSTL1 mRNA (PMID 27188386)
- [NOG protein co-treated with Phenylmercuric Acetate co-treated with dorsomorphin co-treated with 4-(5-benzo(1,3)dioxol-5-yl-4-pyridin-2-yl-1H-imidazol-2-yl)benzamide] results in increased expression of FSTL1 mRNA (PMID 27188386)
- [NOG protein co-treated with mercuric bromide co-treated with dorsomorphin co-treated with 4-(5-benzo(1,3)dioxol-5-yl-4-pyridin-2-yl-1H-imidazol-2-yl)benzamide] results in increased expression of FTH1 mRNA (PMID 27188386)
- [NOG protein co-treated with methylmercuric chloride co-treated with dorsomorphin co-treated with 4-(5-benzo(1,3)dioxol-5-yl-4-pyridin-2-yl-1H-imidazol-2-yl)benzamide] results in increased expression of FTH1 mRNA (PMID 27188386)
- [NOG protein co-treated with p-Chloromercuribenzoic Acid co-treated with dorsomorphin co-treated with 4-(5-benzo(1,3)dioxol-5-yl-4-pyridin-2-yl-1H-imidazol-2-yl)benzamide] results in increased expression of FTH1 mRNA (PMID 27188386)
- [NOG protein co-treated with Phenylmercuric Acetate co-treated with dorsomorphin co-treated with 4-(5-benzo(1,3)dioxol-5-yl-4-pyridin-2-yl-1H-imidazol-2-yl)benzamide] results in increased expression of FTH1 mRNA (PMID 27188386)
- [NOG protein co-treated with Phenylmercuric Acetate co-treated with dorsomorphin co-treated with 4-(5-benzo(1,3)dioxol-5-yl-4-pyridin-2-yl-1H-imidazol-2-yl)benzamide] results in increased expression of FTH1P5 mRNA (PMID 27188386)
- [NOG protein co-treated with mercuric bromide co-treated with dorsomorphin co-treated with 4-(5-benzo(1,3)dioxol-5-yl-4-pyridin-2-yl-1H-imidazol-2-yl)benzamide] results in increased expression of FTL mRNA (PMID 27188386)
- [NOG protein co-treated with methylmercuric chloride co-treated with dorsomorphin co-treated with 4-(5-benzo(1,3)dioxol-5-yl-4-pyridin-2-yl-1H-imidazol-2-yl)benzamide] results in increased expression of FTL mRNA (PMID 27188386)
- [NOG protein co-treated with p-Chloromercuribenzoic Acid co-treated with dorsomorphin co-treated with 4-(5-benzo(1,3)dioxol-5-yl-4-pyridin-2-yl-1H-imidazol-2-yl)benzamide] results in increased expression of FTL mRNA (PMID 27188386)
- [NOG protein co-treated with Phenylmercuric Acetate co-treated with dorsomorphin co-treated with 4-(5-benzo(1,3)dioxol-5-yl-4-pyridin-2-yl-1H-imidazol-2-yl)benzamide] results in increased expression of FTL mRNA (PMID 27188386)
- [NOG protein co-treated with trichostatin A co-treated with dorsomorphin co-treated with 4-(5-benzo(1,3)dioxol-5-yl-4-pyridin-2-yl-1H-imidazol-2-yl)benzamide] results in increased expression of FTL mRNA (PMID 27188386)
- [NOG protein co-treated with p-Chloromercuribenzoic Acid co-treated with dorsomorphin co-treated with 4-(5-benzo(1,3)dioxol-5-yl-4-pyridin-2-yl-1H-imidazol-2-yl)benzamide] results in increased expression of FTX mRNA (PMID 27188386)
- [NOG protein co-treated with Phenylmercuric Acetate co-treated with dorsomorphin co-treated with 4-(5-benzo(1,3)dioxol-5-yl-4-pyridin-2-yl-1H-imidazol-2-yl)benzamide] results in increased expression of FTX mRNA (PMID 27188386)
- [NOG protein co-treated with trichostatin A co-treated with dorsomorphin co-treated with 4-(5-benzo(1,3)dioxol-5-yl-4-pyridin-2-yl-1H-imidazol-2-yl)benzamide] results in increased expression of FTX mRNA (PMID 27188386)
- [NOG protein co-treated with Phenylmercuric Acetate co-treated with dorsomorphin co-treated with 4-(5-benzo(1,3)dioxol-5-yl-4-pyridin-2-yl-1H-imidazol-2-yl)benzamide] results in decreased expression of FUBP1 mRNA (PMID 27188386)
- [NOG protein co-treated with trichostatin A co-treated with dorsomorphin co-treated with 4-(5-benzo(1,3)dioxol-5-yl-4-pyridin-2-yl-1H-imidazol-2-yl)benzamide] results in decreased expression of FUBP1 mRNA (PMID 27188386)
- [NOG protein co-treated with Valproic Acid co-treated with dorsomorphin co-treated with 4-(5-benzo(1,3)dioxol-5-yl-4-pyridin-2-yl-1H-imidazol-2-yl)benzamide] results in decreased expression of FUBP1 mRNA (PMID 27188386)
- [NOG protein co-treated with trichostatin A co-treated with dorsomorphin co-treated with 4-(5-benzo(1,3)dioxol-5-yl-4-pyridin-2-yl-1H-imidazol-2-yl)benzamide] results in increased expression of FUS mRNA (PMID 27188386)
- [NOG protein co-treated with entinostat co-treated with dorsomorphin co-treated with 4-(5-benzo(1,3)dioxol-5-yl-4-pyridin-2-yl-1H-imidazol-2-yl)benzamide] results in increased expression of FUT4 mRNA (PMID 27188386)
- [NOG protein co-treated with Panobinostat co-treated with dorsomorphin co-treated with 4-(5-benzo(1,3)dioxol-5-yl-4-pyridin-2-yl-1H-imidazol-2-yl)benzamide] results in increased expression of FUT4 mRNA (PMID 27188386)
- [NOG protein co-treated with Valproic Acid co-treated with dorsomorphin co-treated with 4-(5-benzo(1,3)dioxol-5-yl-4-pyridin-2-yl-1H-imidazol-2-yl)benzamide] results in increased expression of FUT4 mRNA (PMID 27188386)
- [NOG protein co-treated with p-Chloromercuribenzoic Acid co-treated with dorsomorphin co-treated with 4-(5-benzo(1,3)dioxol-5-yl-4-pyridin-2-yl-1H-imidazol-2-yl)benzamide] results in decreased expression of FUT8 mRNA (PMID 27188386)
- [NOG protein co-treated with Phenylmercuric Acetate co-treated with dorsomorphin co-treated with 4-(5-benzo(1,3)dioxol-5-yl-4-pyridin-2-yl-1H-imidazol-2-yl)benzamide] results in decreased expression of FUT8 mRNA (PMID 27188386)
- [NOG protein co-treated with trichostatin A co-treated with dorsomorphin co-treated with 4-(5-benzo(1,3)dioxol-5-yl-4-pyridin-2-yl-1H-imidazol-2-yl)benzamide] results in decreased expression of FUT8 mRNA (PMID 27188386)
- [NOG protein co-treated with Phenylmercuric Acetate co-treated with dorsomorphin co-treated with 4-(5-benzo(1,3)dioxol-5-yl-4-pyridin-2-yl-1H-imidazol-2-yl)benzamide] results in decreased expression of FUT8-AS1 mRNA (PMID 27188386)
- [NOG protein co-treated with trichostatin A co-treated with dorsomorphin co-treated with 4-(5-benzo(1,3)dioxol-5-yl-4-pyridin-2-yl-1H-imidazol-2-yl)benzamide] results in decreased expression of FUT8-AS1 mRNA (PMID 27188386)
- [NOG protein co-treated with Panobinostat co-treated with dorsomorphin co-treated with 4-(5-benzo(1,3)dioxol-5-yl-4-pyridin-2-yl-1H-imidazol-2-yl)benzamide] results in decreased expression of FUT9 mRNA (PMID 27188386)
- [NOG protein co-treated with Phenylmercuric Acetate co-treated with dorsomorphin co-treated with 4-(5-benzo(1,3)dioxol-5-yl-4-pyridin-2-yl-1H-imidazol-2-yl)benzamide] results in decreased expression of FUT9 mRNA (PMID 27188386)
- [NOG protein co-treated with trichostatin A co-treated with dorsomorphin co-treated with 4-(5-benzo(1,3)dioxol-5-yl-4-pyridin-2-yl-1H-imidazol-2-yl)benzamide] results in decreased expression of FUT9 mRNA (PMID 27188386)
- [NOG protein co-treated with entinostat co-treated with dorsomorphin co-treated with 4-(5-benzo(1,3)dioxol-5-yl-4-pyridin-2-yl-1H-imidazol-2-yl)benzamide] results in decreased expression of FXR1 mRNA (PMID 27188386)
- [NOG protein co-treated with Valproic Acid co-treated with dorsomorphin co-treated with 4-(5-benzo(1,3)dioxol-5-yl-4-pyridin-2-yl-1H-imidazol-2-yl)benzamide] results in decreased expression of FXR1 mRNA (PMID 27188386)
- [NOG protein co-treated with entinostat co-treated with dorsomorphin co-treated with 4-(5-benzo(1,3)dioxol-5-yl-4-pyridin-2-yl-1H-imidazol-2-yl)benzamide] results in increased expression of FXYD5 mRNA (PMID 27188386)
- [NOG protein co-treated with trichostatin A co-treated with dorsomorphin co-treated with 4-(5-benzo(1,3)dioxol-5-yl-4-pyridin-2-yl-1H-imidazol-2-yl)benzamide] results in increased expression of FXYD5 mRNA (PMID 27188386)
- [NOG protein co-treated with Valproic Acid co-treated with dorsomorphin co-treated with 4-(5-benzo(1,3)dioxol-5-yl-4-pyridin-2-yl-1H-imidazol-2-yl)benzamide] results in increased expression of FXYD5 mRNA (PMID 27188386)
- [NOG protein co-treated with Phenylmercuric Acetate co-treated with dorsomorphin co-treated with 4-(5-benzo(1,3)dioxol-5-yl-4-pyridin-2-yl-1H-imidazol-2-yl)benzamide] results in decreased expression of FXYD6 mRNA (PMID 27188386)
- [NOG protein co-treated with entinostat co-treated with dorsomorphin co-treated with 4-(5-benzo(1,3)dioxol-5-yl-4-pyridin-2-yl-1H-imidazol-2-yl)benzamide] results in increased expression of FXYD7 mRNA (PMID 27188386)
- [NOG protein co-treated with trichostatin A co-treated with dorsomorphin co-treated with 4-(5-benzo(1,3)dioxol-5-yl-4-pyridin-2-yl-1H-imidazol-2-yl)benzamide] results in decreased expression of FYB2 mRNA (PMID 27188386)
- [NOG protein co-treated with Valproic Acid co-treated with dorsomorphin co-treated with 4-(5-benzo(1,3)dioxol-5-yl-4-pyridin-2-yl-1H-imidazol-2-yl)benzamide] results in decreased expression of FYB2 mRNA (PMID 27188386)
- [NOG protein co-treated with Vorinostat co-treated with dorsomorphin co-treated with 4-(5-benzo(1,3)dioxol-5-yl-4-pyridin-2-yl-1H-imidazol-2-yl)benzamide] results in decreased expression of FYB2 mRNA (PMID 27188386)
- [NOG protein co-treated with trichostatin A co-treated with dorsomorphin co-treated with 4-(5-benzo(1,3)dioxol-5-yl-4-pyridin-2-yl-1H-imidazol-2-yl)benzamide] results in increased expression of FYN mRNA (PMID 27188386)
- [NOG protein co-treated with Valproic Acid co-treated with dorsomorphin co-treated with 4-(5-benzo(1,3)dioxol-5-yl-4-pyridin-2-yl-1H-imidazol-2-yl)benzamide] results in increased expression of FYN mRNA (PMID 27188386)
- [NOG protein co-treated with Valproic Acid co-treated with dorsomorphin co-treated with 4-(5-benzo(1,3)dioxol-5-yl-4-pyridin-2-yl-1H-imidazol-2-yl)benzamide] results in increased expression of FZD1 mRNA (PMID 27188386)
- [NOG protein co-treated with Panobinostat co-treated with dorsomorphin co-treated with 4-(5-benzo(1,3)dioxol-5-yl-4-pyridin-2-yl-1H-imidazol-2-yl)benzamide] results in increased expression of FZD10 mRNA (PMID 27188386)
- [NOG protein co-treated with Phenylmercuric Acetate co-treated with dorsomorphin co-treated with 4-(5-benzo(1,3)dioxol-5-yl-4-pyridin-2-yl-1H-imidazol-2-yl)benzamide] results in increased expression of FZD10 mRNA (PMID 27188386)
- [NOG protein co-treated with Valproic Acid co-treated with dorsomorphin co-treated with 4-(5-benzo(1,3)dioxol-5-yl-4-pyridin-2-yl-1H-imidazol-2-yl)benzamide] results in increased expression of FZD10 mRNA (PMID 27188386)
- [NOG protein co-treated with entinostat co-treated with dorsomorphin co-treated with 4-(5-benzo(1,3)dioxol-5-yl-4-pyridin-2-yl-1H-imidazol-2-yl)benzamide] results in decreased expression of FZD2 mRNA (PMID 27188386)
- [NOG protein co-treated with Panobinostat co-treated with dorsomorphin co-treated with 4-(5-benzo(1,3)dioxol-5-yl-4-pyridin-2-yl-1H-imidazol-2-yl)benzamide] results in decreased expression of FZD2 mRNA (PMID 27188386)
- [NOG protein co-treated with Phenylmercuric Acetate co-treated with dorsomorphin co-treated with 4-(5-benzo(1,3)dioxol-5-yl-4-pyridin-2-yl-1H-imidazol-2-yl)benzamide] results in decreased expression of FZD2 mRNA (PMID 27188386)
- [NOG protein co-treated with trichostatin A co-treated with dorsomorphin co-treated with 4-(5-benzo(1,3)dioxol-5-yl-4-pyridin-2-yl-1H-imidazol-2-yl)benzamide] results in decreased expression of FZD2 mRNA (PMID 27188386)
- [NOG protein co-treated with Valproic Acid co-treated with dorsomorphin co-treated with 4-(5-benzo(1,3)dioxol-5-yl-4-pyridin-2-yl-1H-imidazol-2-yl)benzamide] results in decreased expression of FZD2 mRNA (PMID 27188386)
- [NOG protein co-treated with Vorinostat co-treated with dorsomorphin co-treated with 4-(5-benzo(1,3)dioxol-5-yl-4-pyridin-2-yl-1H-imidazol-2-yl)benzamide] results in decreased expression of FZD2 mRNA (PMID 27188386)
- [NOG protein co-treated with entinostat co-treated with dorsomorphin co-treated with 4-(5-benzo(1,3)dioxol-5-yl-4-pyridin-2-yl-1H-imidazol-2-yl)benzamide] results in decreased expression of FZD3 mRNA (PMID 27188386)
- [NOG protein co-treated with Panobinostat co-treated with dorsomorphin co-treated with 4-(5-benzo(1,3)dioxol-5-yl-4-pyridin-2-yl-1H-imidazol-2-yl)benzamide] results in decreased expression of FZD3 mRNA (PMID 27188386)
- [NOG protein co-treated with Phenylmercuric Acetate co-treated with dorsomorphin co-treated with 4-(5-benzo(1,3)dioxol-5-yl-4-pyridin-2-yl-1H-imidazol-2-yl)benzamide] results in decreased expression of FZD3 mRNA (PMID 27188386)
- [NOG protein co-treated with trichostatin A co-treated with dorsomorphin co-treated with 4-(5-benzo(1,3)dioxol-5-yl-4-pyridin-2-yl-1H-imidazol-2-yl)benzamide] results in decreased expression of FZD3 mRNA (PMID 27188386)
- [NOG protein co-treated with Valproic Acid co-treated with dorsomorphin co-treated with 4-(5-benzo(1,3)dioxol-5-yl-4-pyridin-2-yl-1H-imidazol-2-yl)benzamide] results in decreased expression of FZD3 mRNA (PMID 27188386)
- [NOG protein co-treated with entinostat co-treated with dorsomorphin co-treated with 4-(5-benzo(1,3)dioxol-5-yl-4-pyridin-2-yl-1H-imidazol-2-yl)benzamide] results in decreased expression of FZD5 mRNA (PMID 27188386)
- [NOG protein co-treated with Panobinostat co-treated with dorsomorphin co-treated with 4-(5-benzo(1,3)dioxol-5-yl-4-pyridin-2-yl-1H-imidazol-2-yl)benzamide] results in decreased expression of FZD5 mRNA (PMID 27188386)
- [NOG protein co-treated with Phenylmercuric Acetate co-treated with dorsomorphin co-treated with 4-(5-benzo(1,3)dioxol-5-yl-4-pyridin-2-yl-1H-imidazol-2-yl)benzamide] results in decreased expression of FZD5 mRNA (PMID 27188386)
- [NOG protein co-treated with trichostatin A co-treated with dorsomorphin co-treated with 4-(5-benzo(1,3)dioxol-5-yl-4-pyridin-2-yl-1H-imidazol-2-yl)benzamide] results in decreased expression of FZD5 mRNA (PMID 27188386)
- [NOG protein co-treated with Valproic Acid co-treated with dorsomorphin co-treated with 4-(5-benzo(1,3)dioxol-5-yl-4-pyridin-2-yl-1H-imidazol-2-yl)benzamide] results in decreased expression of FZD5 mRNA (PMID 27188386)
- [NOG protein co-treated with belinostat co-treated with dorsomorphin co-treated with 4-(5-benzo(1,3)dioxol-5-yl-4-pyridin-2-yl-1H-imidazol-2-yl)benzamide] results in increased expression of FZD7 mRNA (PMID 27188386)
- [NOG protein co-treated with entinostat co-treated with dorsomorphin co-treated with 4-(5-benzo(1,3)dioxol-5-yl-4-pyridin-2-yl-1H-imidazol-2-yl)benzamide] results in increased expression of FZD7 mRNA (PMID 27188386)
- [NOG protein co-treated with methylmercuric chloride co-treated with dorsomorphin co-treated with 4-(5-benzo(1,3)dioxol-5-yl-4-pyridin-2-yl-1H-imidazol-2-yl)benzamide] results in increased expression of FZD7 mRNA (PMID 27188386)
- [NOG protein co-treated with Panobinostat co-treated with dorsomorphin co-treated with 4-(5-benzo(1,3)dioxol-5-yl-4-pyridin-2-yl-1H-imidazol-2-yl)benzamide] results in increased expression of FZD7 mRNA (PMID 27188386)
- [NOG protein co-treated with entinostat co-treated with dorsomorphin co-treated with 4-(5-benzo(1,3)dioxol-5-yl-4-pyridin-2-yl-1H-imidazol-2-yl)benzamide] results in decreased expression of FZD8 mRNA (PMID 27188386)
- [NOG protein co-treated with Panobinostat co-treated with dorsomorphin co-treated with 4-(5-benzo(1,3)dioxol-5-yl-4-pyridin-2-yl-1H-imidazol-2-yl)benzamide] results in decreased expression of FZD8 mRNA (PMID 27188386)
- [NOG protein co-treated with Phenylmercuric Acetate co-treated with dorsomorphin co-treated with 4-(5-benzo(1,3)dioxol-5-yl-4-pyridin-2-yl-1H-imidazol-2-yl)benzamide] results in decreased expression of FZD8 mRNA (PMID 27188386)
- [NOG protein co-treated with trichostatin A co-treated with dorsomorphin co-treated with 4-(5-benzo(1,3)dioxol-5-yl-4-pyridin-2-yl-1H-imidazol-2-yl)benzamide] results in decreased expression of FZD8 mRNA (PMID 27188386)
- [NOG protein co-treated with Valproic Acid co-treated with dorsomorphin co-treated with 4-(5-benzo(1,3)dioxol-5-yl-4-pyridin-2-yl-1H-imidazol-2-yl)benzamide] results in decreased expression of FZD8 mRNA (PMID 27188386)
- [NOG protein co-treated with Phenylmercuric Acetate co-treated with dorsomorphin co-treated with 4-(5-benzo(1,3)dioxol-5-yl-4-pyridin-2-yl-1H-imidazol-2-yl)benzamide] results in increased expression of G0S2 mRNA (PMID 27188386)
- [NOG protein co-treated with Valproic Acid co-treated with dorsomorphin co-treated with 4-(5-benzo(1,3)dioxol-5-yl-4-pyridin-2-yl-1H-imidazol-2-yl)benzamide] results in increased expression of G0S2 mRNA (PMID 27188386)
- [NOG protein co-treated with Phenylmercuric Acetate co-treated with dorsomorphin co-treated with 4-(5-benzo(1,3)dioxol-5-yl-4-pyridin-2-yl-1H-imidazol-2-yl)benzamide] results in decreased expression of G2E3 mRNA (PMID 27188386)
- [NOG protein co-treated with trichostatin A co-treated with dorsomorphin co-treated with 4-(5-benzo(1,3)dioxol-5-yl-4-pyridin-2-yl-1H-imidazol-2-yl)benzamide] results in decreased expression of G2E3 mRNA (PMID 27188386)
- [NOG protein co-treated with Phenylmercuric Acetate co-treated with dorsomorphin co-treated with 4-(5-benzo(1,3)dioxol-5-yl-4-pyridin-2-yl-1H-imidazol-2-yl)benzamide] results in decreased expression of G3BP1 mRNA (PMID 27188386)
- [NOG protein co-treated with trichostatin A co-treated with dorsomorphin co-treated with 4-(5-benzo(1,3)dioxol-5-yl-4-pyridin-2-yl-1H-imidazol-2-yl)benzamide] results in decreased expression of G3BP1 mRNA (PMID 27188386)
- [NOG protein co-treated with trichostatin A co-treated with dorsomorphin co-treated with 4-(5-benzo(1,3)dioxol-5-yl-4-pyridin-2-yl-1H-imidazol-2-yl)benzamide] results in decreased expression of G3BP2 mRNA (PMID 27188386)
- [NOG protein co-treated with Phenylmercuric Acetate co-treated with dorsomorphin co-treated with 4-(5-benzo(1,3)dioxol-5-yl-4-pyridin-2-yl-1H-imidazol-2-yl)benzamide] results in increased expression of G6PD mRNA (PMID 27188386)
- [NOG protein co-treated with entinostat co-treated with dorsomorphin co-treated with 4-(5-benzo(1,3)dioxol-5-yl-4-pyridin-2-yl-1H-imidazol-2-yl)benzamide] results in decreased expression of GAB1 mRNA (PMID 27188386)
- [NOG protein co-treated with Phenylmercuric Acetate co-treated with dorsomorphin co-treated with 4-(5-benzo(1,3)dioxol-5-yl-4-pyridin-2-yl-1H-imidazol-2-yl)benzamide] results in increased expression of GABBR1 mRNA (PMID 27188386)
- [NOG protein co-treated with entinostat co-treated with dorsomorphin co-treated with 4-(5-benzo(1,3)dioxol-5-yl-4-pyridin-2-yl-1H-imidazol-2-yl)benzamide] results in increased expression of GABBR2 mRNA (PMID 27188386)
- [NOG protein co-treated with Valproic Acid co-treated with dorsomorphin co-treated with 4-(5-benzo(1,3)dioxol-5-yl-4-pyridin-2-yl-1H-imidazol-2-yl)benzamide] results in increased expression of GABBR2 mRNA (PMID 27188386)
- [NOG protein co-treated with Phenylmercuric Acetate co-treated with dorsomorphin co-treated with 4-(5-benzo(1,3)dioxol-5-yl-4-pyridin-2-yl-1H-imidazol-2-yl)benzamide] results in decreased expression of GABPA mRNA (PMID 27188386)
- [NOG protein co-treated with trichostatin A co-treated with dorsomorphin co-treated with 4-(5-benzo(1,3)dioxol-5-yl-4-pyridin-2-yl-1H-imidazol-2-yl)benzamide] results in decreased expression of GABPA mRNA (PMID 27188386)
- [NOG protein co-treated with Phenylmercuric Acetate co-treated with dorsomorphin co-treated with 4-(5-benzo(1,3)dioxol-5-yl-4-pyridin-2-yl-1H-imidazol-2-yl)benzamide] results in decreased expression of GABRA2 mRNA (PMID 27188386)
- [NOG protein co-treated with Valproic Acid co-treated with dorsomorphin co-treated with 4-(5-benzo(1,3)dioxol-5-yl-4-pyridin-2-yl-1H-imidazol-2-yl)benzamide] results in increased expression of GABRA2 mRNA (PMID 27188386)
- [NOG protein co-treated with entinostat co-treated with dorsomorphin co-treated with 4-(5-benzo(1,3)dioxol-5-yl-4-pyridin-2-yl-1H-imidazol-2-yl)benzamide] results in increased expression of GABRA5 mRNA (PMID 27188386)
- [NOG protein co-treated with mercuric bromide co-treated with dorsomorphin co-treated with 4-(5-benzo(1,3)dioxol-5-yl-4-pyridin-2-yl-1H-imidazol-2-yl)benzamide] results in decreased expression of GABRA5 mRNA (PMID 27188386)
- [NOG protein co-treated with p-Chloromercuribenzoic Acid co-treated with dorsomorphin co-treated with 4-(5-benzo(1,3)dioxol-5-yl-4-pyridin-2-yl-1H-imidazol-2-yl)benzamide] results in decreased expression of GABRA5 mRNA (PMID 27188386)
- [NOG protein co-treated with Phenylmercuric Acetate co-treated with dorsomorphin co-treated with 4-(5-benzo(1,3)dioxol-5-yl-4-pyridin-2-yl-1H-imidazol-2-yl)benzamide] results in decreased expression of GABRA5 mRNA (PMID 27188386)
- [NOG protein co-treated with Valproic Acid co-treated with dorsomorphin co-treated with 4-(5-benzo(1,3)dioxol-5-yl-4-pyridin-2-yl-1H-imidazol-2-yl)benzamide] results in increased expression of GABRA5 mRNA (PMID 27188386)
- [NOG protein co-treated with Valproic Acid co-treated with dorsomorphin co-treated with 4-(5-benzo(1,3)dioxol-5-yl-4-pyridin-2-yl-1H-imidazol-2-yl)benzamide] results in increased expression of GABRB1 mRNA (PMID 27188386)
- [NOG protein co-treated with mercuric bromide co-treated with dorsomorphin co-treated with 4-(5-benzo(1,3)dioxol-5-yl-4-pyridin-2-yl-1H-imidazol-2-yl)benzamide] results in increased expression of GABRB2 mRNA (PMID 27188386)
- [NOG protein co-treated with Panobinostat co-treated with dorsomorphin co-treated with 4-(5-benzo(1,3)dioxol-5-yl-4-pyridin-2-yl-1H-imidazol-2-yl)benzamide] results in increased expression of GABRB2 mRNA (PMID 27188386)
- [NOG protein co-treated with trichostatin A co-treated with dorsomorphin co-treated with 4-(5-benzo(1,3)dioxol-5-yl-4-pyridin-2-yl-1H-imidazol-2-yl)benzamide] results in increased expression of GABRB2 mRNA (PMID 27188386)
- [NOG protein co-treated with Valproic Acid co-treated with dorsomorphin co-treated with 4-(5-benzo(1,3)dioxol-5-yl-4-pyridin-2-yl-1H-imidazol-2-yl)benzamide] results in increased expression of GABRB2 mRNA (PMID 27188386)
- [NOG protein co-treated with Vorinostat co-treated with dorsomorphin co-treated with 4-(5-benzo(1,3)dioxol-5-yl-4-pyridin-2-yl-1H-imidazol-2-yl)benzamide] results in increased expression of GABRB2 mRNA (PMID 27188386)
- [NOG protein co-treated with belinostat co-treated with dorsomorphin co-treated with 4-(5-benzo(1,3)dioxol-5-yl-4-pyridin-2-yl-1H-imidazol-2-yl)benzamide] results in increased expression of GABRB3 mRNA (PMID 27188386)
- [NOG protein co-treated with entinostat co-treated with dorsomorphin co-treated with 4-(5-benzo(1,3)dioxol-5-yl-4-pyridin-2-yl-1H-imidazol-2-yl)benzamide] results in increased expression of GABRB3 mRNA (PMID 27188386)
- [NOG protein co-treated with mercuric bromide co-treated with dorsomorphin co-treated with 4-(5-benzo(1,3)dioxol-5-yl-4-pyridin-2-yl-1H-imidazol-2-yl)benzamide] results in increased expression of GABRB3 mRNA (PMID 27188386)
- [NOG protein co-treated with Mercuric Chloride co-treated with dorsomorphin co-treated with 4-(5-benzo(1,3)dioxol-5-yl-4-pyridin-2-yl-1H-imidazol-2-yl)benzamide] results in increased expression of GABRB3 mRNA (PMID 27188386)
- [NOG protein co-treated with methylmercuric chloride co-treated with dorsomorphin co-treated with 4-(5-benzo(1,3)dioxol-5-yl-4-pyridin-2-yl-1H-imidazol-2-yl)benzamide] results in increased expression of GABRB3 mRNA (PMID 27188386)
- [NOG protein co-treated with Panobinostat co-treated with dorsomorphin co-treated with 4-(5-benzo(1,3)dioxol-5-yl-4-pyridin-2-yl-1H-imidazol-2-yl)benzamide] results in increased expression of GABRB3 mRNA (PMID 27188386)
- [NOG protein co-treated with p-Chloromercuribenzoic Acid co-treated with dorsomorphin co-treated with 4-(5-benzo(1,3)dioxol-5-yl-4-pyridin-2-yl-1H-imidazol-2-yl)benzamide] results in increased expression of GABRB3 mRNA (PMID 27188386)
- [NOG protein co-treated with Phenylmercuric Acetate co-treated with dorsomorphin co-treated with 4-(5-benzo(1,3)dioxol-5-yl-4-pyridin-2-yl-1H-imidazol-2-yl)benzamide] results in increased expression of GABRB3 mRNA (PMID 27188386)
- [NOG protein co-treated with trichostatin A co-treated with dorsomorphin co-treated with 4-(5-benzo(1,3)dioxol-5-yl-4-pyridin-2-yl-1H-imidazol-2-yl)benzamide] results in increased expression of GABRB3 mRNA (PMID 27188386)
- [NOG protein co-treated with Valproic Acid co-treated with dorsomorphin co-treated with 4-(5-benzo(1,3)dioxol-5-yl-4-pyridin-2-yl-1H-imidazol-2-yl)benzamide] results in increased expression of GABRB3 mRNA (PMID 27188386)
- [NOG protein co-treated with Valproic Acid co-treated with dorsomorphin co-treated with 4-(5-benzo(1,3)dioxol-5-yl-4-pyridin-2-yl-1H-imidazol-2-yl)benzamide] results in increased expression of GABRG2 mRNA (PMID 27188386)
- [NOG protein co-treated with mercuric bromide co-treated with dorsomorphin co-treated with 4-(5-benzo(1,3)dioxol-5-yl-4-pyridin-2-yl-1H-imidazol-2-yl)benzamide] results in increased expression of GABRP mRNA (PMID 27188386)
- [NOG protein co-treated with Panobinostat co-treated with dorsomorphin co-treated with 4-(5-benzo(1,3)dioxol-5-yl-4-pyridin-2-yl-1H-imidazol-2-yl)benzamide] results in increased expression of GABRP mRNA (PMID 27188386)
- [NOG protein co-treated with Valproic Acid co-treated with dorsomorphin co-treated with 4-(5-benzo(1,3)dioxol-5-yl-4-pyridin-2-yl-1H-imidazol-2-yl)benzamide] results in increased expression of GABRP mRNA (PMID 27188386)
- [NOG protein co-treated with belinostat co-treated with dorsomorphin co-treated with 4-(5-benzo(1,3)dioxol-5-yl-4-pyridin-2-yl-1H-imidazol-2-yl)benzamide] results in increased expression of GAD1 mRNA (PMID 27188386)
- [NOG protein co-treated with entinostat co-treated with dorsomorphin co-treated with 4-(5-benzo(1,3)dioxol-5-yl-4-pyridin-2-yl-1H-imidazol-2-yl)benzamide] results in increased expression of GAD1 mRNA (PMID 27188386)
- [NOG protein co-treated with methylmercuric chloride co-treated with dorsomorphin co-treated with 4-(5-benzo(1,3)dioxol-5-yl-4-pyridin-2-yl-1H-imidazol-2-yl)benzamide] results in increased expression of GAD1 mRNA (PMID 27188386)
- [NOG protein co-treated with Panobinostat co-treated with dorsomorphin co-treated with 4-(5-benzo(1,3)dioxol-5-yl-4-pyridin-2-yl-1H-imidazol-2-yl)benzamide] results in increased expression of GAD1 mRNA (PMID 27188386)
- [NOG protein co-treated with Phenylmercuric Acetate co-treated with dorsomorphin co-treated with 4-(5-benzo(1,3)dioxol-5-yl-4-pyridin-2-yl-1H-imidazol-2-yl)benzamide] results in decreased expression of GAD1 mRNA (PMID 27188386)
- [NOG protein co-treated with trichostatin A co-treated with dorsomorphin co-treated with 4-(5-benzo(1,3)dioxol-5-yl-4-pyridin-2-yl-1H-imidazol-2-yl)benzamide] results in increased expression of GAD1 mRNA (PMID 27188386)
- [NOG protein co-treated with Vorinostat co-treated with dorsomorphin co-treated with 4-(5-benzo(1,3)dioxol-5-yl-4-pyridin-2-yl-1H-imidazol-2-yl)benzamide] results in increased expression of GAD1 mRNA (PMID 27188386)
- [NOG protein co-treated with Panobinostat co-treated with dorsomorphin co-treated with 4-(5-benzo(1,3)dioxol-5-yl-4-pyridin-2-yl-1H-imidazol-2-yl)benzamide] results in decreased expression of GAD2 mRNA (PMID 27188386)
- [NOG protein co-treated with Phenylmercuric Acetate co-treated with dorsomorphin co-treated with 4-(5-benzo(1,3)dioxol-5-yl-4-pyridin-2-yl-1H-imidazol-2-yl)benzamide] results in decreased expression of GAD2 mRNA (PMID 27188386)
- [NOG protein co-treated with Valproic Acid co-treated with dorsomorphin co-treated with 4-(5-benzo(1,3)dioxol-5-yl-4-pyridin-2-yl-1H-imidazol-2-yl)benzamide] results in decreased expression of GAD2 mRNA (PMID 27188386)
- [NOG protein co-treated with mercuric bromide co-treated with dorsomorphin co-treated with 4-(5-benzo(1,3)dioxol-5-yl-4-pyridin-2-yl-1H-imidazol-2-yl)benzamide] results in increased expression of GADD45A mRNA (PMID 27188386)
- [NOG protein co-treated with methylmercuric chloride co-treated with dorsomorphin co-treated with 4-(5-benzo(1,3)dioxol-5-yl-4-pyridin-2-yl-1H-imidazol-2-yl)benzamide] results in increased expression of GADD45A mRNA (PMID 27188386)
- [NOG protein co-treated with Panobinostat co-treated with dorsomorphin co-treated with 4-(5-benzo(1,3)dioxol-5-yl-4-pyridin-2-yl-1H-imidazol-2-yl)benzamide] results in increased expression of GADD45A mRNA (PMID 27188386)
